# cyanidin 3-O-glucoside 7-O-glucosyltransferase (acyl-glucose)
EC 2.4.1.300
Class: Transferases > Glycosyltransferases > Hexosyltransferases
Systematic name: 1-O-vanilloyl-beta-D-glucose:cyanidin-3-O-beta-D-glucoside 7-O-beta-D-glucosyltransferase
Also called: AA7GT

Reaction
1-O-vanilloyl-beta-D-glucose + cyanidin 3-O-beta-D-glucoside = vanillate + cyanidin 3,7-di-O-beta-D-glucoside

Reactions in KEGG
1-O-Vanilloyl-beta-D-glucose + Pelargonidin 3-O-glucoside <=> Vanillate + Pelargonidin 3,7-di-O-beta-D-glucoside (R10296)
1-O-Vanilloyl-beta-D-glucose + Delphinidin 3-O-glucoside <=> Vanillate + Delphinidin 3,7-di-O-beta-D-glucoside (R10297)
1-O-Vanilloyl-beta-D-glucose + Cyanidin 3-O-glucoside <=> Vanillate + Cyanidin 3,7-di-O-beta-D-glucoside (R10259)

Substrates
1-O-vanilloyl-beta-D-glucose; cyanidin 3-O-beta-D-glucoside

Products
vanillate; cyanidin 3,7-di-O-beta-D-glucoside

Pathways
Anthocyanin biosynthesis (map00942)

Comment
Isolated from the plant Delphinium grandiflorum (delphinium). Also acts on other anthocyanidins and with other acyl-glucose derivatives.

Orthologs
cyanidin 3-O-glucoside 7-O-glucosyltransferase (acyl-glucose) (AA7GT, K17192)

History
EC 2.4.1.300 created 2013

References
Matsuba Y et al. A novel glucosylation reaction on anthocyanins catalyzed by acyl-glucose-dependent glucosyltransferase in the petals of carnation and delphinium. Plant Cell 22:3374-89 (2010) PMID:20971893
